One subsystem of Staphylococcus aureus N315 (BioModels MODEL2007150001), a genome-scale metabolic model of Staphylococcus aureus: 1 reaction.
The model assigns no subsystems; reactions are grouped by the KEGG pathway of their KEGG reaction, so a group may be only a fragment of its pathway.

reaction | equation | compartment | EC | gene rule | PMID
2-trans,6-trans-Farnesol 2-cis-trans-isomerase | (2E,6E)-Farnesol <=> (2Z,6E)-Farnesol | cytosol | 5.2.1.9 | - | -

Subsystem: Sesquiterpenoid and triterpenoid biosynthesis